MNXR197870: arachidonate:oxygen 5-oxidoreductase

Reaction: epi-leukotriene A4 (MNXM1371765) + H2O (WATER) = (5S)-hydroperoxy-(6E,8Z,11Z,14Z)-eicosatetraenoate (MNXM730648)
Mass and charge balanced.
Compounds:
- epi-leukotriene A4 (MNXM1371765; chebi:193571), C20H29O3, charge -1, SMILES CCCCC/C=C\C/C=C\C=C\C=C\[C@@H]1O[C@@H]1CCCC(=O)[O-]
- H2O (WATER; mnx:WATER), H2O, charge 0, SMILES [H]O[H]
- (5S)-hydroperoxy-(6E,8Z,11Z,14Z)-eicosatetraenoate (MNXM730648; chebi:57450), C20H31O4, charge -1, SMILES CCCCC/C=C\C/C=C\C/C=C\C=C\[C@H](CCCC(=O)[O-])OO
EC numbers: 1.13.11.34 (arachidonate 5-lipoxygenase)

The same reaction in each source database:
- MetaCyc RXN-8647 (arachidonate:oxygen 5-oxidoreductase): (5S)-HpETE => leukotriene A4 + H2O
